Pathway figure: Model for GPN1, 2, and 3 function in biogenesis of RNA polymerases II and III
Paper: Biogenesis of RNA Polymerases II and III Requires the Conserved GPN Small GTPases in Saccharomyces cerevisiae. Sean W. Minaker, et al. Genetics. 2013 Mar;193(3):853-864. PMC3584002, F7
Automatic matches of the figure's words to Homo sapiens gene names (unchecked): GPN1, GPN3, GPN2, NHS

Caption: Model for GPN1, 2, and 3 function in biogenesis of RNA polymerases II and III. After synthesis RNA polymerase subcomplexes begin to assemble in the cytoplasm. The three GPN proteins bind with the assembly intermediates and aid the formation of the RNA polymerase complex, possibly cooperating with the Hsp90/CCT chaperone machinery. Iwr1 association with the RNA polymerases provides the NLS required for import through the nuclear pore complex (NPC). Once in the nucleus, the RNA polymerase is able to associate with transcription factors (TF) and carry out transcription activity while the GPN proteins and Iwr1 are recycled to the cytoplasm via a nuclear export pathway, potentially driven by a nuclear export sequence in Gpn1 ().
